A mathematical model (Mus musculus)

Compartments: Environment (size 1) FMA:20394, GO:0043245; Organism (size 1) FMA:20394

Species
- iron_in_Plasma: symbol s1; simple molecule; in Organism; initial 100; BTO:0000131; CHEBI:24875; KEGG C00023
- iron_in_Bone Marrow: symbol s2; simple molecule; in Organism; initial 0; BTO:0000141; CHEBI:24875; KEGG C00023
- iron_in_RBC: symbol s3; simple molecule; in Organism; initial 0; BTO:0000424; CHEBI:24875; KEGG C00023
- iron_in_Spleen: symbol s4; simple molecule; in Organism; initial 0; CHEBI:24875; KEGG C00023; BTO:0001281
- iron_in_Liver: symbol s5; simple molecule; in Organism; initial 0; BTO:0000759; CHEBI:24875; KEGG C00023
- iron_in_Muscle: symbol s6; simple molecule; in Organism; initial 0; BTO:0001103; CHEBI:24875; KEGG C00023
- iron_in_Duodenum: symbol s7; simple molecule; in Organism; initial 0; BTO:0000365; CHEBI:24875; KEGG C00023
- iron_in_Integument: symbol s8; simple molecule; in Organism; initial 0; BTO:0000634; CHEBI:24875; KEGG C00023
- iron_in_Intestine: symbol s9; simple molecule; in Organism; initial 0; BTO:0000648; CHEBI:24875; KEGG C00023
- iron_ions_Outside: symbol s10; simple molecule; in Environment; initial 0; GO:0043245; CHEBI:24875; KEGG C00023; CHEBI:18248
- iron_in_Heart: symbol s11; simple molecule; in Organism; initial 0; BTO:0000562; CHEBI:24875; KEGG C00023
- iron_in_Lungs: symbol s12; simple molecule; in Organism; initial 0; BTO:0000763; CHEBI:24875; KEGG C00023
- iron_in_Kidneys: symbol s13; simple molecule; in Organism; initial 0; BTO:0000671; CHEBI:24875; KEGG C00023
- iron_in_Testes: symbol s14; simple molecule; in Organism; initial 0; BTO:0001363; CHEBI:24875; KEGG C00023
- iron_in_Stomach: symbol s15; simple molecule; in Organism; initial 0; BTO:0001307; CHEBI:24875; KEGG C00023
- iron_in_Fat: symbol s16; simple molecule; in Organism; initial 0; BTO:0001487; CHEBI:24875; KEGG C00023
- iron_in_Brain: symbol s17; simple molecule; in Organism; initial 0; BTO:0000142; CHEBI:24875; KEGG C00023

Reactions
1. re1: iron_in_Plasma => iron_in_Bone Marrow
   rate = s1 * k1
   with k1 (1kp_bon) = 6.92
   GO:0006826
2. re2: iron_in_Bone Marrow => iron_in_RBC
   rate = s2 * k1
   with k1 (27kbon_rbc) = 0.5
   GO:0006826
3. re3: iron_in_RBC => iron_in_Spleen
   rate = s3 * k1
   with k1 (29krbc_spl) = 0.032
   GO:0006826
4. re4: iron_in_Spleen => iron_in_Plasma
   rate = s4 * k1
   with k1 (23kspl_p) = 1.91
   GO:0006826
5. re5: iron_in_Bone Marrow => iron_in_Spleen
   rate = s2 * k1
   with k1 (28kbon_spl) = 0.046
   GO:0006826
6. re6: iron_in_Plasma => iron_in_Liver
   rate = s1 * k1
   with k1 (4kp_liv) = 5.25
   GO:0006826
7. re7: iron_in_Liver => iron_in_Plasma
   rate = s5 * k1
   with k1 (15kliv_p) = 0.1
   GO:0006826
8. re8: iron_in_Plasma => iron_in_Muscle
   rate = s1 * k1
   with k1 (8kp_mus) = 2.52
   GO:0006826
9. re9: iron_in_Muscle => iron_in_Plasma
   rate = s6 * k1
   with k1 (18kmus_p) = 0.14
   GO:0006826
10. re10: iron_in_Plasma => iron_in_Duodenum
   rate = s1 * k1
   with k1 (10kp_duo) = 0.038
   GO:0006826
11. re11: iron_in_Plasma => iron_in_Intestine
   rate = s1 * k1
   with k1 (3kp_int) = 0.93
   GO:0006826
12. re12: iron_in_Plasma => iron_in_Integument
   rate = s1 * k1
   with k1 (6kp_intg) = 1.33
   GO:0006826
13. re14: iron_in_Intestine => iron_ions_Outside
   rate = s9 * k1
   with k1 (25kint_out) = 0.22
   GO:0006826
14. re15: iron_in_Integument => iron_ions_Outside
   rate = s8 * k1
   with k1 (24kintg_out) = 0.072
   GO:0006826
15. re16: iron_in_Plasma => iron_in_Heart
   rate = s1 * k1
   with k1 (12kp_hea) = 0.36
   GO:0006826
16. re17: iron_in_Heart => iron_in_Plasma
   rate = s11 * k1
   with k1 (21khea_p) = 0.17
   GO:0006826
17. re18: iron_in_Plasma => iron_in_Lungs
   rate = s1 * k1
   with k1 (9kp_lun) = 0.63
   GO:0006826
18. re19: iron_in_Lungs => iron_in_Plasma
   rate = s12 * k1
   with k1 (19klung_p) = 0.086
   GO:0006826
19. re22: iron_in_Plasma => iron_in_Kidneys
   rate = s1 * k1
   with k1 (2kp_kid) = 1.62
   GO:0006826
20. re23: iron_in_Kidneys => iron_in_Plasma
   rate = s13 * k1
   with k1 (14kkid_p) = 0.23
   GO:0006826
21. re24: iron_in_Plasma => iron_in_Testes
   rate = s1 * k1
   with k1 (13kp_tes) = 0.043
   GO:0006826
22. re25: iron_in_Testes => iron_in_Plasma
   rate = s14 * k1
   with k1 (22ktes_p) = 0.067
   GO:0006826
23. re26: iron_in_Plasma => iron_in_Stomach
   rate = s1 * k1
   with k1 (5kp_sto) = 0.27
   GO:0006826
24. re28: iron_in_Plasma => iron_in_Fat
   rate = s1 * k1
   with k1 (7kp_fat) = 0.066
   GO:0006826
25. re29: iron_in_Fat => iron_in_Plasma
   rate = s16 * k1
   with k1 (17kfat_p) = 0.099
   GO:0006826
26. re30: iron_in_Plasma => iron_in_Brain
   rate = s1 * k1
   with k1 (11kp_bra) = 0.021
   GO:0006826
27. re31: iron_in_Brain => iron_in_Plasma
   rate = s17 * k1
   with k1 (20kbra_p) = 0.028
   GO:0006826
28. re32: iron_in_Duodenum => iron_in_Plasma
   rate = k1 * s7
   with k1 (26kduo_p) = 0.24
   GO:0006826
29. re33: iron_in_Stomach => iron_ions_Outside
   rate = k1 * s15
   with k1 (16ksto_out) = 0.29
   GO:0006826

This is Tiago2010_FeMetabolism_FeLoaded (BioModels BIOMD0000000261).

Organism: Mus musculus
Publication: PMID 20704761
Annotated as: GO:0060586, GO:0006826, GO:0034756

This a model from the article:
Systems analysis of iron metabolism: the network of iron pools and fluxes
Tiago JS Lopes, Tatyana Luganskaja, Maja Vujic-Spasic, Matthias W Hentze, Martina U Muckenthaler, Klaus Schumann and Jens G Reich BMC Systems Biology2010, Aug 13;4(1):112. 20704761,
Abstract:
Background
Every cell of the mammalian organism needs iron in numerous oxido-reductive processes as well as for transport and storage of oxygen. The versatility of ionic iron makes it a toxic entity which can catalyze the production of radicals that damage vital membranous and macromolecular assemblies in the cell. The mammalian organism maintains therefore a complex regulatory network of iron uptake, excretion and intra-body distribution. Intracellular regulation in different cell types is intertwined with a global hormonal signaling structure. Iron deficiency as well as excess of iron are frequent and serious human disorders. They can affect every cell, but also the organism as a whole.
Results
Here, we present a kinematic model of the dynamic system of iron pools and fluxes. It is based on ferrokinetic data and chemical measurements in C57BL6 wild-type mice maintained on iron-deficient, iron-adequate, or iron-loaded diet. The tracer iron levels in major tissues and organs (16 compartment) were followed for 28 days. The evaluation resulted in a whole-body model of fractional clearance rates. The analysis permits calculation of absolute flux rates in the steady-state, of iron distribution into different organs, of tracer-accessible pool sizes and of residence times of iron in the different compartments in response to three states of iron-repletion induced by the dietary regime.
Conclusions
This mathematical model presents a comprehensive physiological picture of mice under three different diets with varying iron contents. The quantitative results reflect systemic properties of iron metabolism: dynamic closedness, hierarchy of time scales, switch-over response and dynamics of iron storage in parenchymal organs. Therefore, we could assess which parameters will change under dietary perturbations and study in quantitative terms when those changes take place.
This model corresponds to the Iron Loaded condition - Mice